Deamino-NAD+
KEGG compound C00857
Also called: Deamido-NAD+; Deamido-NAD; Nicotinic acid adenine dinucleotide

Properties
- Formula: C21H27N6O15P2
- Exact mass: 665.1010
- Mol weight: 665.42

Reactions
- ATP + Deamino-NAD+ + Ammonia <=> AMP + Diphosphate + NAD+ (R00189, EC 6.3.1.5, 6.3.5.1)
- ATP + Deamino-NAD+ + L-Glutamine + H2O <=> AMP + Diphosphate + NAD+ + L-Glutamate (R00257, EC 6.3.5.1)
- Deamino-NAD+ + H2O <=> AMP + Nicotinate D-ribonucleotide (R03004, EC 3.6.1.22, 3.6.1.9)
- ATP + Nicotinate D-ribonucleotide <=> Diphosphate + Deamino-NAD+ (R03005, EC 2.7.7.1, 2.7.7.18)
- Deamino-NAD+ + HCO3- <=> AMP + Pyridinium-3,5-biscarboxylic acid mononucleotide (R12017, EC 2.5.1.143)

Pathways
- Nicotinate and nicotinamide metabolism (map00760)
- Metabolic pathways (map01100)
- Biosynthesis of cofactors (map01240)

Modules
- NAD biosynthesis, aspartate => quinolinate => NAD (M00115)
- NAD biosynthesis, tryptophan => quinolinate => NAD (M00912)

Cross-references
- PubChem: 4114
- PDB-CCD: DND[PDBj] NXX[PDBj]
